OptFlux repository model iVS941: Coenzyme M Biosynthesis
Organism: Methanosarcina acetivorans C2A
6 reactions and 4 genes.
The model file names no subsystems; reactions are grouped by the subsystem or pathway that their identifiers have in BiGG, VMH, KEGG or MetaCyc, so a group may be only a fragment of its pathway.

- H + Phosphoenolpyruvate + Sulfite → L sulfolactyl phosphate in the cytosol. phosphosulfolactate synthase, no gene assigned.
- H2O + L sulfolactyl phosphate → Phosphate + L sulfolactate in the cytosol. 2 phosphosulfolactate phosphatase, encoded by MA_RS06265 [MA1204] or amrS [MA3448] or amrS [MA3482] or MA_RS23640 [MA4534].
- 3 Sulfopyruvate + H → 2 sulfoacetaldehyde + CO2 in the cytosol. sulfopyruvate decarboxylase (EC 4.1.1.79), encoded by comE [MA3298].
- 2 sulfoacetaldehyde + L Cysteine → 2 sulfomethyl thiazolidine 4 carboxylic acid + H2O in the cytosol. sulfomethyl thiazolidine synthase, no gene assigned.
- 2 sulfomethyl thiazolidine 4 carboxylic acid + H + Nicotinamide adenine dinucleotide reduced → NAD+ + sulfoethylcysteine in the cytosol. sulfoethylcysteine synthase, no gene assigned.
- H2O + sulfoethylcysteine → coenzyme m + Ammonium + Pyruvate in the cytosol. coenzyme M synthase, no gene assigned.